Decaprenol phosphate (cpd01904) in ModelSEED biochemistry

formula C50H81O4P, charge -2, mass 777.0; SMILES CC(C)=CCC/C(C)=C/CC/C(C)=C\CC/C(C)=C\CC/C(C)=C\CC/C(C)=C\CC/C(C)=C\CC/C(C)=C\CC/C(C)=C\CC/C(C)=C\COP(=O)([O-])[O-]; InChIKey XBEJBEIXLWRYBT-DJNGBRKISA-L

Synonyms: (2Z,6Z,10Z,14Z,18Z,22Z,26Z,30Z,34E)-3,7,11,15,19,23,27,31,35,39-decamethyltetraconta-2,6,10,14,18,22,26,30,34,38-decaen-1-yl phosphate; (2Z,6Z,10Z,14Z,18Z,22Z,26Z,30Z,34E)-decaprenyl phosphate; trans,octacis-decaprenyl phosphate; mono-trans, poly-cis-Decaprenyl phosphate; omega, mono-E, octa-Z-decaprenyl phosphate; omega, mono-E, poly-Z-decaprenyl phosphate; omega, mono-trans, octa-cis-decaprenyl phosphate; omega, mono-trans, poly-cis-decaprenyl phosphate

KEGG C02970; MetaCyc CPD-11994; ChEBI 65079

Formed in:
- beta-D-Mannosylphosphodecaprenol + 1,6-alpha-D-Mannosyloligosaccharide <=> H+ + Decaprenol phosphate + 1,6-alpha-D-Mannosyl-1,6-alpha-D-mannosyloligosaccharide (rxn07019, EC 2.4.1.199)
- beta-D-Mannosylphosphodecaprenol <=> Decaprenol phosphate + 1,6-alpha-D-Mannosyloligosaccharide (rxn15574, EC 2.4.1.199)
- H2O + (2Z,6Z,10Z,14Z,18Z,22Z,26Z,30Z,34E)-Decaprenyl diphosphate => Phosphate + H+ + Decaprenol phosphate (rxn21321, EC 3.6.1.-)
- 51 decaprenylphosphoryl-beta-D-arabinofuranose + (Araf)3(Galf)30-Rha-GlcNAc-P-P-C50 <=> 51 H+ + 51 Decaprenol phosphate + mycobacterial arabinogalactan containing linear arabinofuran (rxn21387)
- 3 decaprenylphosphoryl-beta-D-arabinofuranose + (Galf)30-Rha-GlcNAc-P-P-C50 => 6 H+ + 3 Decaprenol phosphate + (Araf)3(Galf)30-Rha-GlcNAc-P-P-C50 (rxn21393)
- 31 decaprenylphosphoryl-beta-D-arabinofuranose + (Araf)64(Galf)30-Rha-GlcNAc-P-P-C50 <=> 31 Decaprenol phosphate + mycobacterial arabinogalactan containing extended alpha(1->3) arabinofuran linkages (rxn21397)
- beta-D-Mannosylphosphodecaprenol + AcPIM5 <=> H+ + Decaprenol phosphate + AcPIM6 (rxn42475, EC 2.4.1.M21)
- beta-D-Mannosylphosphodecaprenol + AcPIM3 <=> H+ + Decaprenol phosphate + AcPIM4 (rxn46134, EC 2.4.1.M24)
- beta-D-Mannosylphosphodecaprenol + AcPIM4 <=> H+ + Decaprenol phosphate + AcPIM5 (rxn48443, EC 2.4.1.M23)
- 3 decaprenylphosphoryl-beta-D-arabinofuranose + Acceptor + (Galf)30-Rha-GlcNAc-P-P-C50 <=> 4 H+ + 3 Decaprenol phosphate + (Araf)3(Galf)30-Rha-GlcNAc-P-P-C50 + Donor-H2 (rxn48553, EC 2.4.2.46)
- 12 decaprenylphosphoryl-beta-D-arabinofuranose + (Araf)64(Galf)30-Rha-GlcNAc-P-P-C50 => 12 H+ + 12 Decaprenol phosphate + mycobacterial arabinogalactan containing extended alpha(1->3) arabinofuran linkages (rxn57157)
- 27 decaprenylphosphoryl-beta-D-arabinofuranose + (Araf)3(Galf)30-Rha-GlcNAc-P-P-C50 => 27 H+ + 27 Decaprenol phosphate + mycobacterial arabinogalactan containing linear arabinofuran (rxn58314)
- 12 decaprenylphosphoryl-beta-D-arabinofuranose + (Araf)51(Galf)30-Rha-GlcNAc-P-P-C50 <=> 12 H+ + 12 Decaprenol phosphate + (Araf)70(Galf)30-Rha-GlcNAc-P-P-C50 (rxn60105)
- 3 decaprenylphosphoryl-beta-D-arabinofuranose + mycobacterial arabinogalactan containing extended alpha(1->3) arabinofuran linkages <=> 3 H+ + 3 Decaprenol phosphate + (Araf)51(Galf)30-Rha-GlcNAc-P-P-C50 (rxn60208)
Consumed in:
- Decaprenol phosphate => beta-D-Mannosylphosphodecaprenol (rxn07031, EC 2.4.1.199)
- Decaprenol phosphate + UDP-N-acetylmuramoyl-L-Ala-D-gamma-Glu-6-carboxy-L-Lys-(D-Ala)2 <=> UMP + N-acetylmuramoyl-pentapeptide-diphospho-decaprenol (rxn21322, EC 2.7.8.-)
- H+ + PRPP + Decaprenol phosphate <=> PPi + decaprenylphosphoryl-beta-D-5-phosphoribose (rxn21378, EC 2.4.2.-, 2.4.2.45)
- 3 Decaprenol phosphate + (Araf)64(Galf)30-Rha-GlcNAc-P-P-C50 => 3 decaprenylphosphoryl-beta-D-arabinofuranose + mycobacterial arabinogalactan containing linear arabinofuran (rxn21394, EC 2.4.2.47)
- 6 Decaprenol phosphate + (Araf)70(Galf)30-Rha-GlcNAc-P-P-C50 => 6 decaprenylphosphoryl-beta-D-arabinofuranose + mycobacterial arabinogalactan containing extended alpha(1->3) arabinofuran linkages (rxn21396)
- UDP-N-acetylglucosamine + Decaprenol phosphate <=> UMP + GlcNAc-PP-C50 (rxn24150, EC 2.4.1.-, 2.7.8.35)
- UDP-N-acetylglucosamine + Decaprenol phosphate <=> UMP + N-Acetyl-alpha-D-glucosaminyl-diphospho-trans,octacis-decaprenol (rxn40029, EC 2.7.8.35)
- GDP-mannose + Decaprenol phosphate <=> GDP + beta-D-Mannosylphosphodecaprenol (rxn43812, EC 2.4.1.M22)
- 6 H+ + 6 Decaprenol phosphate + (Araf)64(Galf)30-Rha-GlcNAc-P-P-C50 => 6 decaprenylphosphoryl-beta-D-arabinofuranose + mycobacterial arabinogalactan containing linear arabinofuran (rxn59074)